Causal activity model. Organism: Saccharomyces cerevisiae S288C.

1. arginase activity, enabled by CAR1 [automatically integrated combinatorial: GO_REF:0000123]
   water + L-argininium(1+) => urea + L-ornithinium(1+) [GO_REF:0000123]
   occurs in: cytosol [GO_REF:0000123]
   part of: L-arginine catabolic process [GO_REF:0000123]
   provides input for step 2 (CAR2 L-ornithine transaminase activity) [automatically integrated combinatorial: GO_REF:0000123]

2. L-ornithine transaminase activity, enabled by CAR2 [automatically integrated combinatorial: GO_REF:0000123]
   2-oxoglutarate(2-) + L-ornithinium(1+) => L-glutamate(1-) + L-glutamic 5-semialdehyde zwitterion [GO_REF:0000123]
   occurs in: cytosol [GO_REF:0000123]
   part of: L-arginine catabolic process [GO_REF:0000123]
   provides input for step 3 (molecular event) [automatically integrated combinatorial: GO_REF:0000123]

3. 
   L-glutamic 5-semialdehyde zwitterion => water + hydron + (S)-1-pyrroline-5-carboxylate [GO_REF:0000123]
   occurs in: cytosol [GO_REF:0000123]
   part of: L-arginine catabolic process [GO_REF:0000123]
   provides input for step 4 (PRO3 pyrroline-5-carboxylate reductase activity) [automatically integrated combinatorial: GO_REF:0000123]

4. pyrroline-5-carboxylate reductase activity, enabled by PRO3 [automatically integrated combinatorial: GO_REF:0000123]
   NAD(P)H + hydron + (S)-1-pyrroline-5-carboxylate => NAD(P)(+) + L-proline zwitterion [GO_REF:0000123]
   occurs in: cytosol [GO_REF:0000123]
   part of: L-arginine catabolic process [GO_REF:0000123]

Gene products: CAR1, CAR2, PRO3

Model: L-arginine degradation VI (arginase 2 pathway)